Polysorbates
Mus musculus, Comparative Toxicogenomics Database, MeSH D011136

Polysorbates results in increased expression of protein:
- Fosl1, Il1rl1, Orm1, Phex, Prl2c3 (PMID 20025956)

Interactions in context:
- [Nanotubes, Carbon co-treated with Polysorbates] results in decreased expression of ATP5F1B protein (PMID 28807745)
- [Nanotubes, Carbon co-treated with Polysorbates] results in increased expression of INMT protein (PMID 28807745)
- [Nanotubes, Carbon co-treated with Polysorbates] results in increased expression of PRDX2 protein (PMID 28807745)
- [Nanotubes, Carbon co-treated with Polysorbates] results in increased expression of PRDX6 protein (PMID 28807745)
- [Nanotubes, Carbon co-treated with Polysorbates] results in decreased expression of SELENBP1 protein (PMID 28807745)
- [Nanotubes, Carbon co-treated with Polysorbates] results in increased expression of TRAP1 protein (PMID 28807745)
